O-antigen biosynthesis locus of Salmonella enterica (PUL0388)
============================================================

Experimentally studied polysaccharide utilization locus (dbCAN-PUL).
Substrate: O-antigen
Direction: biosynthesis
Organism: Salmonella enterica
Genome: LS483455.1, 1712292-1722235
Loci: 
Evidence: sugar utilization assay, NMR
PMID: 20501518
CAZyme families: GT4,GT4,GT2
Paper: Structural and genetic characterization of the closely related O-antigens of Escherichia coli O85 and Salmonella enterica O17. 20501518, Innate Immun. 2011 Apr;17(2):164-73. doi: 10.1177/1753425910369270. Epub 2010 May 25.

O-Antigen is a part of the lipopolysaccharide present in the outer membrane of Gram-negative bacteria, which confers major antigenic variability to the cell surface. In this study, we report on a previously undefined pair of Escherichia coli and Salmonella enterica with closely related O-antigens. The O-polysaccharides were isolated from the lipopolysaccharides of E. coli O85 and S. enterica O17 by mild acid degradation and studied by sugar analysis and NMR spectroscopy. The following structure was established for the O-unit of the E. coli O85-polysaccharide: The S. enterica O17-polysaccharide has the same carbohydrate backbone and, in addition, contains an O-acetyl group at position 2 of ~80% beta-Galf residues. The O-antigen gene cluster of E. coli O85 was found to be closely related to that of S. enterica O17. Screening of type strains of all E. coli and S. enterica O-serogroups revealed two genes specific to the E. coli O85 O-antigen gene cluster, which can be used for development of PCR-based assays for identification and detection of E. coli O85 strains.

Genes in order:

NCTC9872_01630 (galF), 1-765 (+)
NCTC9872_01632 (wecB_1), 1109-2245 (+)
NCTC9872_01633, 2278-3396 (+)
NCTC9872_01634 (tagE_2), 3371-4417 (+): CAZyme, GT4
NCTC9872_01635, 4432-5652 (+)
NCTC9872_01636, 5642-6799 (+): CAZyme, GT4
NCTC9872_01637, 6802-7914 (+)
NCTC9872_01638 (glf), 7919-9016 (+): signal transduction protein, Pyr_redox
NCTC9872_01639 (glfT1), 9016-9933 (+): CAZyme, GT2 + GT2_Glycos_transf_2